Kim2021 - Development of a Genome-Scale Metabolic Model and Phenome Analysis of the Probiotic Escherichia coli Strain Nissle 1917 (BioModels BIOMD0000001062): Pentose and glucuronate interconversions
Organism: Escherichia coli
20 reactions and 23 genes.
The model assigns no subsystems; reactions are grouped by the KEGG pathway of their KEGG reaction, so a group may be only a fragment of its pathway.

reaction | equation | compartment | EC | gene rule | PMID
RPE: Ribulose 5-phosphate 3-epimerase | D-Ribulose 5-phosphate <=> D-Xylulose 5-phosphate | cytosol | 5.1.3.1 | rpe [ECOLIN_RS19345] | -
RBP4E: L-ribulose-phosphate 4-epimerase | L-Ribulose 5-phosphate <=> D-Xylulose 5-phosphate | cytosol | 5.1.3.4 | araD [ECOLIN_RS00325] or ulaF [ECOLIN_RS24360] or sgbE [ECOLIN_RS26560] | -
RBK_L1: L-ribulokinase (L-ribulose) | L-Ribulose + ATP => L-Ribulose 5-phosphate + ADP + H+ | cytosol | 2.7.1.16 | araB [ECOLIN_RS00335] | -
MNNH: D-mannonate hydrolyase | D-Mannonate => 2-Dehydro-3-deoxy-D-gluconate + H2O | cytosol | 4.2.1.8 | uxuA [ECOLIN_RS24835] | -
ALTRH: Altronate hydrolase | D-Altronate => 2-Dehydro-3-deoxy-D-gluconate + H2O | cytosol | 4.2.1.7 | uxaA [ECOLIN_RS17825] | -
GUI1: Glucuronate isomerase (D-glucuronate) | D-Glucuronate <=> D-Fructuronate | cytosol | 5.3.1.12 | uxaC [ECOLIN_RS17830] | -
MANAO: Mannonate oxidoreductase | D-Mannonate + NAD+ <=> D-Fructuronate + H+ + NADH | cytosol | 1.1.1.57 | uxuB [ECOLIN_RS24840] | -
XYLI1: Xylose isomerase | D-Xylose <=> D-Xylulose | cytosol | 5.3.1.5 | xylA [ECOLIN_RS20390] | -
XYLK: Xylulokinase | D-Xylulose + ATP => D-Xylulose 5-phosphate + ADP + H+ | cytosol | 2.7.1.17 | araB [ECOLIN_RS00335] or xylB [ECOLIN_RS20385] | -
XYLTD_D: Xylitol dehydrogenase  D xyulose forming | Xylitol + NAD+ <=> H+ + NADH + D-Xylulose | cytosol | 1.1.1.14, 1.1.1.9 | ECOLIN_RS09895 or ECOLIN_RS14410 | -
TAGURr: Tagaturonate reductase | D-Altronate + NAD+ <=> D-Tagaturonate + H+ + NADH | cytosol | 1.1.1.58 | uxaB [ECOLIN_RS08690] | -
GUI2: Glucuronate isomerase (D-galacturonate) | D-Galacturonate <=> D-Tagaturonate | cytosol | 5.3.1.12 | uxaC [ECOLIN_RS17830] | -
DOGULNR: 2,3 dioxo-L-gulonate reductase | 2,3-Dioxo-L-gulonate + H+ + NADH => 3-Dehydro-L-gulonate + NAD+ | cytosol | 1.1.1.130 | yiaK [ECOLIN_RS20445] | -
3KGK: 3-keto-L-gulonate kinase | 3-Dehydro-L-gulonate + ATP => 3-keto-L-gulonate-6-phosphate + ADP + H+ | cytosol | 2.7.1.53 | lyxK [ECOLIN_RS20475] | -
KG6PDC: 3-keto-L-gulonate 6-phosphate decarboxylase | 3-keto-L-gulonate-6-phosphate + H+ => L-Xylulose 5-phosphate + CO2 | cytosol | 4.1.1.85 | ulaD [ECOLIN_RS24350] or sgbH [ECOLIN_RS20480] | -
X5PL3E: L-xylulose 5-phosphate 3-epimerase | L-Xylulose 5-phosphate => L-Ribulose 5-phosphate | cytosol | 5.-.-.-, 5.1.3.22 | ulaE [ECOLIN_RS24355] or sgbU [ECOLIN_RS20485] | -
GALUi: UTP-glucose-1-phosphate uridylyltransferase (irreversible) | D-Glucose 1-phosphate + H+ + UTP => Diphosphate + UDPglucose | cytosol | 2.7.7.9, 2.7.7.64 | galU [ECOLIN_RS07480] | -
UDPGD: UDPglucose 6-dehydrogenase | H2O + 2 NAD+ + UDPglucose => UDP-D-glucuronate + 3 H+ + 2 NADH | cytosol | 1.1.1.22 | ugd [ECOLIN_RS11985] | -
LYXI: Lyxose isomerase | L-Lyxose => L-Xylulose | cytosol | 5.3.1.- | rhaA [ECOLIN_RS22485] | -
XYLK2: L-xylulokinase | ATP + L-Xylulose => ADP + H+ + L-Xylulose 5-phosphate | cytosol | 2.7.1.53 | araB [ECOLIN_RS00335] or lyxK [ECOLIN_RS20475] | -

Genes: araB, xylB, rpe, araD, ulaF, sgbE, uxuA, uxaA, uxaC, xylA, uxuB, uxaB, ulaD, sgbH, ulaE, sgbU, yiaK, galU, ugd, rhaA, lyxK, ECOLIN_RS09895, ECOLIN_RS14410